Reaction: ATP + D-Alanyl-D-alanine + UDP-N-acetylmuramoyl-L-alanyl-gamma-D-glutamyl-L-lysine <-> ADP + Phosphate + UDPMurAc(oyl-L-Ala-D-gamma-Glu-L-Lys-D-Ala-D-Ala) (SABIO-RK)